Prostaglandin I2
Organism: Homo sapiens

Receptors in cell-cell communication lists:
1. PTGIR (Prostacyclin receptor): listed by MEBOCOST, MetaLinksDB; metabolite receptor; metabolite activation; metabolite binding; score 929
2. PTGER1 (Prostaglandin E2 receptor EP1 subtype): listed by MetaLinksDB; metabolite activation
3. PTGER4 (Prostaglandin E2 receptor EP4 subtype): listed by MetaLinksDB; metabolite activation